HMGB1 participates in inflammatory processes
Biological functions and theranostic potential of HMGB family members in human cancers. Liaoran Niu, et al. Ther Adv Med Oncol. 2020;12:1758835920970850. PMC7659026, F2

HMGB1 participates in inflammatory processes. HMGB1 exists in redox form after initially being passively released or actively secreted from cells. The redox form of HMGB1 can form a heterocomplex with CXCL12 and this complex binds to CXCR4, and macrophages are recruited after that. Macrophages secrete ROS and transform HMGB1 to disulfide form. The disulfide form of HMGB1 cannot interact with CXCL12 and CXCR. The disulfide HMGB1 binds to MD2-TLR4 complex and activates the NF-kB signaling pathway, proinflammatory cytokines are transcriptionally activated and secreted extracellularly subsequently. The disulfide HMGB1 is eventually oxidized to fully oxidized form and loses inflammation inducing capability. Black arrows indicate secretion or activation of the downstream targets, while blue arrows represent the alterations of the next inflammatory stage.HMGB, high mobility group box; ROS, reactive oxygen species.

Candidate Homo sapiens genes, from OCR of the figure and alias matching: CXCL12, HMGB1, CXCR4
